Receptor-Mediated-Endocytosis
Organism: Caenorhabditis elegans
Source: Armingol 2022

Ligand -> receptor pairs (+ joins subunits):
vit-2 -> rme-2 (secreted; rme-2 ligand to LDL receptor; literature supported)

Ligand-side genes: vit-2 (Vitellogenin-2)
Receptor genes: rme-2